Curated chemical-gene interactions, Comparative Toxicogenomics Database
Organism: Rattus norvegicus

Effects on cell and tissue processes:
- the compound inhibits the reaction [Paraquat results in increased cell death], in Dopaminergic Neurons, Cell Line, Transformed (PMID 27324791)

Compound: STF-31 (MeSH C000599307)
